CHRDL1: pathway-derived functional interactions
Reactome functional interaction network. Organism: Homo sapiens.

CHRDL1 acts on and is acted on by [activation, catalysis, same complex, shared input] FAM20C.
CHRDL1 is acted on by [activation] FAM20A.
CHRDL1 is functionally linked, without direction, to [same complex, shared input] BMP2, BMP4.
CHRDL1 is functionally linked, without direction, to [shared input] BAMBI, BMPR1A, BMPR1B, BMPR2, HJV, RGMA, RGMB.